SAP30L (Homo sapiens): relations recorded in Comparative Toxicogenomics Database
Pathway Commons computed the links between genes from records about chemicals. Many just mean that two genes share a chemical or a treatment in the cited papers.

SAP30L has its expression controlled by INS [PMID 28628672].
SAP30L is affected by 2-methylcholine [PMID 21179406]; 3-isobutyl-1-methyl-7H-xanthine [PMID 28628672]; CGP 52608 [PMID 28238834]; FR900359 [PMID 37730182]; N(alpha)-methyl-L-tryptophan [PMID 31054353]; Resveratrol [PMID 23557933]; all-trans-retinoic acid [PMID 33167477]; aristolochic acid A [PMID 33212167]; bisphenol A [PMID 28628672]; bisphenol F [PMID 28628672]; butanal [PMID 26079696]; carbamazepine [PMID 25979313]; cobalt dichloride [PMID 19376846]; copper(II) sulfate [PMID 19549813]; cyclosporin A [PMID 20106945, 25562108]; dexamethasone [PMID 28628672]; dicrotophos [PMID 28302478]; disodium selenite [PMID 18175754]; endosulfan [PMID 26615145]; hydrogen peroxide [PMID 20044591]; indometacin [PMID 28628672]; methyl methanesulfonate [PMID 23649840]; methylparaben [PMID 31745603]; paracetamol [PMID 17562736, 21420995, 22230336, 26690555, 33387578]; quercetin [PMID 21632981].
SAP30L is affected by succimer [PMID 26378955]; sunitinib [PMID 31533062]; trichostatin A [PMID 24935251]; valproic acid [PMID 19101580, 24935251, 25979313, 29154799].
SAP30L is in a complex with RORA.